MNXR131449: D-lyxose ketol-isomerase

Reaction: L-ribulose (MNXM1371689) = aldehydo-L-ribose (MNXM736177)
Mass and charge balanced.
Compounds:
- L-ribulose (MNXM1371689; chebi:16880), C5H10O5, charge 0, SMILES O=C(CO)[C@@H](O)[C@@H](O)CO
- aldehydo-L-ribose (MNXM736177; chebi:47015), C5H10O5, charge 0, SMILES O=C[C@@H](O)[C@@H](O)[C@@H](O)CO
EC numbers: 5.3.1.15 (D-lyxose ketol-isomerase)

The same reaction in each source database:
- SABIO-RK 12690: L-Ribose = L-Ribulose
